Organism: Escherichia coli (strain K12)

Member: Malonyl-[acyl-carrier protein] O-methyltransferase, gene bioC (b0777), UniProt P12999, EC 2.1.1.197
  malonyl-[ACP] + S-adenosyl-L-methionine = malonyl-[ACP] methyl ester + S-adenosyl-L-homocysteine [RHEA:17105] PMID:20693992
  Function: Converts the free carboxyl group of a malonyl-thioester to its methyl ester by transfer of a methyl group from S-adenosyl-L-methionine (SAM). It allows to synthesize pimeloyl-ACP via the fatty acid synthetic pathway. E.coli employs a methylation and demethylation strategy to allow elongation of a temporarily disguised malonate moiety to a pimelate moiety by the fatty acid synthetic enzymes.
Member: 8-amino-7-oxononanoate synthase, gene bioF (b0776), UniProt P12998, EC 2.3.1.47
  6-carboxyhexanoyl-[ACP] + L-alanine + H(+) = (8S)-8-amino-7-oxononanoate + holo-[ACP] + CO2 [RHEA:42288] PMID:10642176, PMID:20693992
  Cofactors: pyridoxal 5'-phosphate
  Regulation: Competitively inhibited by D-alanine, 8-amino-7-hydroxy-8-phosphonononanoic acid and 2-amino-3-hydroxy-2-methylnonadioic acid.
  Evidence for the pathway: curator inference (PMID:3058702)
Member: Pimeloyl-[acyl-carrier protein] methyl ester esterase, gene bioH (b3412), UniProt P13001, EC 3.1.1.85
  6-carboxyhexanoyl-[ACP] methyl ester + H2O = 6-carboxyhexanoyl-[ACP] + methanol + H(+) [RHEA:42700] PMID:11904168
  Regulation: Strongly inhibited by phenylmethylsulfonyl fluoride (PMSF).
  Location: Cytoplasm
Member: Enoyl-[acyl-carrier-protein] reductase [NADH] FabI, gene fabI (b1288), UniProt P0AEK4, EC 1.3.1.9
  a (2E)-enoyl-[ACP] + NADH + H(+) => a 2,3-saturated acyl-[ACP] + NAD(+) [RHEA:10240] PMID:10629181, PMID:11007778, PMID:7592873, PMID:8119879, PMID:8910376
  (2E)-butenoyl-[ACP] + NADH + H(+) => butanoyl-[ACP] + NAD(+) [RHEA:54868] PMID:10629181, PMID:11007778, PMID:7592873, PMID:8119879, PMID:8910376
  (2E)-decenoyl-[ACP] + NADH + H(+) => decanoyl-[ACP] + NAD(+) [RHEA:54936] PMID:8910376
  (2E)-hexadecenoyl-[ACP] + NADH + H(+) => hexadecanoyl-[ACP] + NAD(+) [RHEA:54900] PMID:7592873, PMID:8910376
  (2E,9Z)-hexadecadienoyl-[ACP] + NADH + H(+) => (9Z)-hexadecenoyl-[ACP] + NAD(+) [RHEA:54904] PMID:7592873, PMID:8910376
  (2E)-5-methylhexenoyl-[ACP] + NADH + H(+) => 5-methylhexanoyl-[ACP] + NAD(+) [RHEA:55124] PMID:10629181
  Regulation: Inhibited by diazaborines, triclosan (5-chloro-2-2,4-dichlorophenoxyphenol), 1,4-disubstituted imidazoles, 1,4-benzodiazepine derivatives, naphthyridinone derivatives, luteolin and curcumin (PubMed:10398587, PubMed:10493822, PubMed:11514139, PubMed:12109908, PubMed:12699381, PubMed:19959361, PubMed:8119879, PubMed:8953047, PubMed:9707111). The antibiotic diazaborine interferes with the activity by binding to the protein and NAD (PubMed:8119879).
  Evidence for the pathway: curator inference (PMID:20693992)

Sub-pathway: 7,8-diaminononanoate from 8-amino-7-oxononanoate (SAM route)
Step 1 of 1: Adenosylmethionine-8-amino-7-oxononanoate aminotransferase, gene bioA (b0774), UniProt P12995, EC 2.6.1.62
  (8S)-8-amino-7-oxononanoate + S-adenosyl-L-methionine = S-adenosyl-4-methylsulfanyl-2-oxobutanoate + (7R,8S)-7,8-diammoniononanoate [RHEA:16861] PMID:1092681, PMID:1092682
  Cofactors: pyridoxal 5'-phosphate
  Regulation: Inhibited by amiclenomycin. S-adenosyl-L-(2-hydroxy-4-methylthio)butyric acid and adenosine are competitive inhibitors with SAM and uncompetitive inhibitors with KAPA as substrates (PubMed:1092682). S-adenosyl-L-ethionine, adenine and 8-keto-7-aminopelargonic acid are non-competitive inhibitors with both substrates (PubMed:1092682).
  Location: Cytoplasm
  Function: Catalyzes the transfer of the alpha-amino group from S-adenosyl-L-methionine (SAM) to 7-keto-8-aminopelargonic acid (KAPA) to form 7,8-diaminopelargonic acid (DAPA) (PubMed:1092681, PubMed:1092682). It is the only animotransferase known to utilize SAM as an amino donor (PubMed:1092681, PubMed:1092682). Complements a bioU deletion in Synechocystis PCC 6803 (PubMed:32042199).

Sub-pathway: biotin from 7,8-diaminononanoate
Step 1 of 2: ATP-dependent dethiobiotin synthetase BioD 1, gene bioD1 (b0778), UniProt P13000, EC 6.3.3.3
  (7R,8S)-7,8-diammoniononanoate + CO2 + ATP = (4R,5S)-dethiobiotin + ADP + phosphate + 3 H(+) [RHEA:15805] PMID:4921568
  Cofactors: Mg(2+)
  Location: Cytoplasm
  Evidence for the pathway: by sequence model
Step 1 of 2: ATP-dependent dethiobiotin synthetase BioD 2, gene bioD2 (b1593), UniProt P0A6E9, EC 6.3.3.3
  (7R,8S)-7,8-diammoniononanoate + CO2 + ATP = (4R,5S)-dethiobiotin + ADP + phosphate + 3 H(+) [RHEA:15805]
  Cofactors: Mg(2+)
  Location: Cytoplasm
  Evidence for the pathway: by sequence model
Step 2 of 2: Biotin synthase, gene bioB (b0775), UniProt P12996, EC 2.8.1.6
  (4R,5S)-dethiobiotin + (sulfur carrier)-SH + 2 reduced [2Fe-2S]-[ferredoxin] + 2 S-adenosyl-L-methionine = (sulfur carrier)-H + biotin + 2 5'-deoxyadenosine + 2 L-methionine + 2 oxidized [2Fe-2S]-[ferredoxin] [RHEA:22060] PMID:11862544, PMID:17014080, PMID:8142361
  Cofactors: [4Fe-4S] cluster, [2Fe-2S] cluster
  Regulation: Is physiologically inhibited by accumulation of the reaction product 5'-deoxyadenosine.
  Function: Catalyzes the conversion of dethiobiotin (DTB) to biotin by the insertion of a sulfur atom into dethiobiotin via a radical-based mechanism.
  Evidence for the pathway: curator inference (PMID:3058702)

Pathway: biotin biosynthesis (cofactor biosynthesis) in Escherichia coli (strain K12).
